CD40LG (Homo sapiens): relations recorded in Comparative Toxicogenomics Database
Gene-to-gene relations here were derived automatically, often by joining two papers through a shared chemical. They need not mean that one gene acts on the other.

CD40LG catalyses a step that precedes the step catalysed by IL1B [PMID 22295117, 27634759].
CD40LG changes the state of ATP5PF [PMID 15949477, 22295117, 27634759]; BCL2 [PMID 17136320, 22295117, 27634759]; BID [PMID 19464277, 22295117, 23660334, 27634759]; CASP3 [PMID 19464277, 22295117, 23660334, 26884717, 27634759]; EIF4E; EIF4EBP1; IL1B [PMID 19186073]; IL2 [PMID 22295117, 22429591, 27634759]; JUN; MMP2 [PMID 11929863, 17561096, 22295117, 27634759]; PARP1 [PMID 16545138, 22295117, 24100277, 27634759]; PRNP [PMID 19697239, 22295117, 27634759]; PTK2 [PMID 16124896, 17888894, 19464277, 22295117, 22440610, 22710416 and 3 more]; TNF [PMID 19186073]; TP53 [PMID 17136320, 22295117, 22886373, 27634759].
CD40LG controls consumption of ethanol [PMID 22295117, 27634759].
CD40LG controls expression of ABCB1; ATG5; BIN1; CD69; CD80 [PMID 19186073]; CD83 [PMID 15454112]; CD86 [PMID 19186073]; CFTR; FASLG; H2AX; TP53; VCAM1.
CD40LG controls production of reactive oxygen species [PMID 22295117, 27634759].
CD40LG has its expression controlled by IL10 [PMID 16173061].
CD40LG is affected by 2,3,7,8-tetrachlorodibenzodioxine [PMID 20702590, 21807014]; 3,3'-diindolylmethane [PMID 22514694]; 4,4'-sulfonyldiphenol [PMID 33312107]; 5-fluorouracil [PMID 15611226]; ADP [PMID 11297035]; Arsenic [PMID 19962721]; Arsenic Trioxide [PMID 27430728]; Carbon [PMID 20822968]; Glyphosate [PMID 31874349]; N-acetyl-L-cysteine [PMID 27634759]; acetylsalicylic acid [PMID 15140583, 15381054]; atorvastatin [PMID 16368305, 19171469]; benzo[a]pyrene [PMID 27901495]; bezafibrate [PMID 18923439]; bis(2-chloroethyl) sulfide; bisphenol F [PMID 33312107]; candesartan [PMID 16443859]; clopidogrel [PMID 11297035, 17043144]; curcumin [PMID 27430728]; dibenziodolium; dipyridamole [PMID 16046616]; diuron [PMID 35967413]; doxorubicin [PMID 27634759]; eptifibatide [PMID 16391376]; fenofibrate [PMID 16443859].
CD40LG is affected by fingolimod hydrochloride [PMID 28662296]; fluoride salt [PMID 19962721]; gemcitabine [PMID 20531411]; glutathione [PMID 27634759]; heparin [PMID 16391376]; hydrogen peroxide [PMID 26339600]; hydroxychloroquine [PMID 28793932]; medroxyprogesterone acetate [PMID 18923439]; metformin [PMID 29309887]; mevalonic acid [PMID 18269829]; paclitaxel [PMID 29309887]; phorbol 13-acetate 12-myristate [PMID 11297035]; pyrethrins [PMID 35321623]; quercetin [PMID 15611226]; rotenone [PMID 28374803, 29955902]; simvastatin [PMID 18269829]; sodium arsenite [PMID 12760830]; vemurafenib [PMID 27169980]; zoledronic acid [PMID 19036117].